L-ascorbate biosynthesis via UDP-alpha-D-glucuronate pathway in Bos taurus (Bovine)

Class: Cofactor biosynthesis

Sub-pathway: L-ascorbate from UDP-alpha-D-glucuronate
Step 3 of 4: Regucalcin, gene RGN, UniProt Q9TTJ5, EC 3.1.1.17
  D-glucono-1,5-lactone + H2O = D-gluconate + H(+) [RHEA:10440]
  Cofactors: Zn(2+), Mn(2+), Ca(2+), Mg(2+)
  Location: Cytoplasm
Step 4 of 4: L-gulonolactone oxidase, gene GULO, UniProt Q3ZC33, EC 1.1.3.8
  L-gulono-1,4-lactone + O2 = L-ascorbate + H2O2 + H(+) [RHEA:32363]
  Cofactors: FAD
  Location: Microsome membrane; Single-pass membrane protein. Endoplasmic reticulum membrane; Single-pass membrane protein
  Function: Oxidizes L-gulono-1,4-lactone to hydrogen peroxide and L-xylo-hexulonolactone which spontaneously isomerizes to L-ascorbate.
